MNXR106070: Resistance-Nodulation-Cell Division (RND)

Reaction: hydrogencarbonate (MNXM1094693) [side 1] + 2,4-dinitrophenyl-S-glutathione (MNXM1101886) [side 1] + glycolithocholate (MNXM736494) [side 2] = hydrogencarbonate (MNXM1094693) [side 2] + 2,4-dinitrophenyl-S-glutathione (MNXM1101886) [side 2] + glycolithocholate (MNXM736494) [side 1]
Mass and charge balanced. Transport between compartments.
Compounds:
- hydrogencarbonate (MNXM1094693; chebi:17544), CHO3, charge -1, SMILES [H]OC(=O)[O-]
- 2,4-dinitrophenyl-S-glutathione (MNXM1101886; chebi:133977), C16H18N5O10S, charge -1, SMILES [NH3+][C@@H](CCC(=O)N[C@@H](CSC1=C([N+](=O)[O-])C=C([N+](=O)[O-])C=C1)C(=O)NCC(=O)[O-])C(=O)[O-]
- glycolithocholate (MNXM736494; chebi:60008), C26H42NO4, charge -1, SMILES C[C@H](CCC(=O)NCC(=O)[O-])[C@H]1CC[C@H]2[C@@H]3CC[C@@H]4C[C@H](O)CC[C@]4(C)[C@H]3CC[C@]12C
EC numbers: 2.A.60.1.14

The same reaction in each source database:
- BiGG r2173 (Resistance-Nodulation-Cell Division (RND)): Bicarbonate [extracellular] + Glycolithocholate [cytosol] + S-glutathionyl-2-4-dinitrobenzene [extracellular] = Bicarbonate [cytosol] + Glycolithocholate [extracellular] + S-glutathionyl-2-4-dinitrobenzene [cytosol]
- VMH r2173: Bicarbonate [cytosol] + glycolithocholate [extracellular] + 1-(S-Glutathionyl)-2,4-Dinitrobenzene [cytosol] => Bicarbonate [extracellular] + glycolithocholate [cytosol] + 1-(S-Glutathionyl)-2,4-Dinitrobenzene [extracellular]
